anthraniloyl-PqsD (cpd36132) in ModelSEED biochemistry

formula C10H11N2O2R2S, charge 1; SMILES *[NH2+][C@@H](CSC(=O)c1ccccc1N)C(*)=O

Synonyms: S-anthraniloyl-L-cysteine residue; a [PqsD protein]-S-anthraniloyl-L-cysteine

MetaCyc anthraniloyl-PqsD; ChEBI 133304

Formed in:
- Anthranilyl-CoA + L-Cysteine-Desulfurases <=> CoA + anthraniloyl-PqsD (rxn48045)
Consumed in:
- H+ + Malonyl-CoA + anthraniloyl-PqsD <=> CO2 + L-Cysteine-Desulfurases + (2-aminobenzoyl)acetyl-CoA (rxn45786)